KRTAP5-7 (Homo sapiens): relations recorded in Comparative Toxicogenomics Database

KRTAP5-7 is affected by 17beta-estradiol [PMID 31614463]; Resveratrol [PMID 23557933]; acrylamide [PMID 32763439]; benzo[a]pyrene [PMID 27901495].